MNXR146410: L-serine deaminase

Reaction: pyruvate (MNXM23) + NH4(+) (MNXM729302) = L-serine (MNXM737787)
Mass and charge balanced.
EC numbers: 4.1.99.1 (tryptophanase); 4.2.1.13 (Transferred entry: 4.3.1.17); 4.2.1.22 (cystathionine beta-synthase); 4.2.3.1 (threonine synthase); 4.3.1.15 (diaminopropionate ammonia-lyase); 4.3.1.17 (L-serine ammonia-lyase); 4.3.1.19 (threonine ammonia-lyase)

The same reaction in each source database:
- BiGG SAL_m (L-serine deaminase): Ammonium + Pyruvate = L-Serine
- BiGG SERD_L (L-serine deaminase): Ammonium + Pyruvate = L-Serine
- BiGG SER_AL (L-serine ammonia-lyase): H+ + Pyruvate + Ammonia = L-Serine
- BiGG THRAL (Threonine ammonia-lyase (serine)): Ammonium + Pyruvate = L-Serine
- KEGG R00220 (L-serine ammonia-lyase): L-Serine <=> Pyruvate + Ammonia
- MetaCyc 4.3.1.17-RXN: L-serine => pyruvate + ammonium
- Rhea 19169: L-serine = pyruvate + NH4(+)
- SABIO-RK 745: L-Serine = Pyruvate + NH3
- ModelSEED rxn00165 (L-serine ammonia-lyase; L-hydroxyaminoacid dehydratase; L-serine ammonia-lyase (pyruvate-forming); L-serine deaminase; L-serine deaminase (rev); L-serine dehydratase; L-serine dehydratase alpha subunit; L-serine hydro-lyase (deaminating); L-serinedeaminase; R00220; Serine ammonia-lyase; serine deaminase; threonine ammonia-lyase (serine)): L-Serine = NH3 + Pyruvate
- ModelSEED rxn30061 (L-serine deaminase; L-hydroxyaminoacid dehydratase; L-serine ammonia-lyase; L-serine ammonia-lyase (pyruvate-forming); L-serine deaminase (rev); L-serine dehydratase; L-serine dehydratase alpha subunit; L-serine hydro-lyase (deaminating); L-serinedeaminase; SERD_L; Serine ammonia-lyase; serine deaminase; threonine ammonia-lyase (serine)): L-Serine = NH3 + Pyruvate
- ModelSEED rxn32961 (L-serine ammonia-lyase; L-hydroxyaminoacid dehydratase; L-serine ammonia-lyase (pyruvate-forming); L-serine deaminase; L-serine deaminase (rev); L-serine dehydratase; L-serine dehydratase alpha subunit; L-serine hydro-lyase (deaminating); L-serinedeaminase; Serine ammonia-lyase; rxn561_p; serine deaminase; threonine ammonia-lyase (serine)): L-Serine = NH3 + Pyruvate
- ModelSEED rxn35215 (threonine ammonia-lyase (serine); L-hydroxyaminoacid dehydratase; L-serine ammonia-lyase; L-serine ammonia-lyase (pyruvate-forming); L-serine deaminase; L-serine deaminase (rev); L-serine dehydratase; L-serine dehydratase alpha subunit; L-serine hydro-lyase (deaminating); L-serinedeaminase; R_THRAL; Serine ammonia-lyase; serine deaminase): L-Serine = NH3 + Pyruvate
- VMH r0060: L-serine => Ammonium + Pyruvate
